Pathway figure: Signaling via TGFB receptors initiated at different intracellular locations and sites of inhibition by RAC1B
Paper: The Small GTPase RAC1B: A Potent Negative Regulator of-and Useful Tool to Study-TGFβ Signaling. Hendrik Ungefroren, et al. Cancers (Basel). 2020 Nov;12(11):3475. PMC7700615, F2
Possible Homo sapiens genes, matched automatically to the figure's text: SMAD7, SRC, DAB2, SMURF2, SMURF1, SMAD4, SMAD2, SMAD3, TF

Caption: Schematic illustration of signaling via TGFβ receptors initiated at different intracellular locations and sites of inhibition by RAC1B. TGFβ binding to its receptors on the cell surface activates both Smad-mediated and non-Smad signal transduction pathways. Receptors are distributed between different compartments/microdomains of the plasma membrane. In the clathrin-coated pits (left-hand side) activated TGFβ receptors bind and phosphorylate SMAD2/3, initiating the canonical Smad pathway. In the lipid rafts/caveolae of the plasma membrane (right-hand side) the receptors preferentially associate with SMAD7. This inhibitory Smad negatively regulates Smad-mediated signaling by competing with SMAD2/3 for interaction with ALK5/TβRI and recruits the E3 ubiquitin-protein ligases Smurf1 and Smurf2, which direct ubiquitin-dependent degradation of the TGFβ receptor complex (right-hand side). SMAD7 can also function as an adaptor protein, facilitating the activation of non-Smad signaling pathways (center). In early endosomes (EEs) Smad-mediated signaling is further enhanced by accessory proteins (SARA and endofin). In the nucleus, the intracellular domain of ALK5 (TβRI-ICD) can act as a transcription factor to regulate the expression of genes like SNAI1 and MMP2. Stimulatory interactions of RAC1B are denoted by green arrows, inhibitory ones by red lines. Gray arrows or lines indicate the still hypothetical nature of the interactions. Adapted from [], modified.
